Kinase: TRPM7 (transient receptor potential cation channel subfamily M member 7)
Organism: Homo sapiens
Source: PhosphoSitePlus kinase-substrate dataset
Notation: residue and position, then seven residues on each side, with modifiable residues in lower case

Substrates (6):
- ANXA1 (annexin A1): S5 ___MAMVsEFLKQAW (in vitro)
- PLCG2 (phospholipase C gamma 2): T1045 LQPESMRtEkyDPMP (in vivo); S1164 AVKSGFRsVPLKNGY in C2 (in vivo and in vitro)
- TMOD1 (tropomodulin 1): S2 ______MsyRRELEK (in vitro); T54 GLRQKDQtTKAPTGP in Tropomodulin (in vitro)
- EEF2K (eukaryotic elongation factor 2 kinase): S78 ssGsPANsFHFkEAW (in vitro)
- MYH9 (myosin heavy chain 9): S1808 VKskykAsItALEAk in Myosin_tail_1 (in vitro); S1803 EMEGtVKskykAsIt in Myosin_tail_1 (in vitro); T1800 kLQEMEGtVKskykA in Myosin_tail_1 (in vitro)
- TRPM7 (transient receptor potential cation channel subfamily M member 7): T1482 VssLAGFtDCHRTsI (in vitro); S1258 AQkAsEAsKVHNEIt (in vitro); S1287 DDGPVRPsVWKKHGV (in vitro); T1537 EMPsEEGtLNGLtsP (in vitro); S1404 PPTKFFVstPsQPsC (in vitro); S1387 KNQKLGssSTsIPHL (in vitro); T1405 PTKFFVstPsQPsCK (in vitro); S1390 KLGssSTsIPHLssP (in vitro); T1435 KATEGDNtEFGAFVG (in vitro); T1265 sKVHNEItRELsIsK (in vitro); T1542 EGtLNGLtsPFKPAM (in vitro); S1463 sNKIKILsNNNTsEN (in vitro); T1685 QRAAQKLtFAFNQMK in Alpha_kinase (in vitro); S1851 LNLQPGNsTKESEST (in vitro); S1358 SSGALFPsAVsPPEL (in vitro); S1695 FNQMKPKsIPYSPRF in Alpha_kinase (in vitro); S1468 ILsNNNTsENtLkRV (in vitro); S1543 GtLNGLtsPFKPAMD (in vitro); S1660 EVVNTWSsIYKEDTV in Alpha_kinase (in vitro); S1193 DDKFHsGsEERIRVT (in vitro); S1477 NtLkRVssLAGFtDC (in vitro); S1860 KESESTNsVRLML__ (in vitro); T1471 NNNTsENtLkRVssL (in vitro); S1569 NLMRLsQsIPFTPVP (in vitro); T1583 PPRGEPVtVYRLEES (in vitro); T1830 DLKRNDYtPDkIIFP (in vitro); S1615 CAKIEFLsKEEMGGG (in vitro); S1446 AFVGHRDsMDLQRFK (in vitro); S1456 LQRFKEtsNKIKILs (in vitro); S1255 TLTAQkAsEAsKVHN (in vitro); T1455 DLQRFKEtsNKIKIL (in vitro); S1779 GENLTDPsVIKAEEK in Alpha_kinase (in vitro); T1163 DGPkLFLtEEDQkKL (in vitro); S1476 ENtLkRVssLAGFtD (in vitro); S1598 SPNILNNsMSSWSQL (in vitro); S1567 RNNLMRLsQsIPFTP (in vitro); S1191 EKDDKFHsGsEERIR (in vitro); T1551 PFKPAMDtNYYYSAV (in vitro); S1493 RTsIPVHsKQAEKIs (in vitro); S1533 PsNREMPsEEGtLNG (in vitro); T1505 KIsRRPstEDtHEVD (in vitro); S1271 ItRELsIsKHLAQNL (in vitro); T1508 RRPstEDtHEVDsKA (in vitro); S1407 KFFVstPsQPsCKsH (in vitro); S1513 EDtHEVDsKAALIPD (in vitro); S1527 DWLQDRPsNREMPsE (in vitro)
